# quillaic acid 3-O-Gal-1,2-GlcA alpha-1,3-rhamnosyltransferase
KEGG ortholog K26486
Symbol: UGT73CX2
EC: 2.4.1.-

Reactions catalysed
Quillaic acid 3-O-beta-D-galactosyl-1,2-beta-D-glucuronide + UDP-L-rhamnose <=> Quillaic acid 3-O-alpha-L-rhamnosyl-1,3-(beta-D-galactosyl-1,2)-beta-D-glucuronide + UDP (R13154)

Pathways
Biosynthesis of various plant secondary metabolites (map00999)

Functional classification
Glycosyltransferase reactions [br08203.html] > Other reactions

References
Reed J et al. Elucidation of the pathway for biosynthesis of saponin adjuvants from the soapbark tree. Science 379:1252-1264 (2023) doi:10.1126/science.adf3727
